ACTR10 (actin-related protein 10 homolog (S. cerevisiae))
Signalling relations curated in SPIKE. Organism: Homo sapiens.

Interacts with: ACTR1B [PMID 12857853]; TBP (IP) [PMID 16713569]